Reaction catalysed:
- 2-iodophenol + S-adenosyl-L-methionine = 1-iodo-2-methoxybenzene + S-adenosyl-L-homocysteine + H(+)
Rhea reactions: 2-iodophenol + S-adenosyl-L-methionine = 1-iodo-2-methoxybenzene + S-adenosyl-L-homocysteine + H(+) (RHEA:14313)

This is EC 2.1.1.26, iodophenol O-methyltransferase.
Class: Transferases (EC 2.-.-.-) > Transferring one-carbon groups (EC 2.1.-.-) > Methyltransferases (EC 2.1.1.-)
